Candidate Homo sapiens genes, from OCR of the figure and alias matching: CRH

Caption: The interaction between gut flora and the brain. Arrow in green indicates the neuroactive pathway; arrow in blue indicates the immune pathway; arrow in red indicates the HPA axis; arrow in purple indicates the metabolic pathway
Paper: Relationship Between Depression and Epigallocatechin Gallate from the Perspective of Gut Microbiota: A Systematic Review. Yangbo Zhang, et al. Nutrients. 2025 Jan;17(2). PMC11767295, F3
Pathway figure: Interaction between gut flora and the brain
